Reaction: water (CHEBI:15377) + dipeptide zwitterion (CHEBI:90799) => alpha-amino acid zwitterion (CHEBI:78608) + alpha-amino acid zwitterion (CHEBI:78608)

Mechanism proposal 1 (rating 3 of 3): The proteasome is an N-terminal nucleophilic (Ntn) hydrolase. The hydroxyl group of the N-terminal threonine residue is deprotonated by the terminal -NH2 group as it attacks the substrate carbonyl to form a tetrahedral intermediate. This intermediate is stabilised by an oxyanion hole formed from the backbone NH group of Gly 47. Collapse of the tetrahedral intermediate with protonation of the departing amine group by the terminal -NH3+ group generates an acyl enzyme intermediate; this is then attacked by a water molecule that is deprotonated by the terminal -NH2 group of Thr 1 acting again as a general base. The nearby Lys 33 (in its protonated form) functions to interact with the O-gamma of Thr 1 and provide a positive charge to promote deprotonation of this group in the first step of the reaction. The autocatalytic processing reaction also involves nucleophilic attack by the threonine OH, although there is not yet an amine base present to remove the proton. The oxyanion hole for the autocatalytic reaction is provided by Ser 129.
Step 1. The N-terminus of Thr1 deprotonates the alcohol group of Thr1, which attacks the peptide bond in a nucleophilic addition.
Step 2. The oxyanion initiates an elimination that cleaves the peptide bond, the N-terminal product deprotonates the N-terminus of Thr1
Step 3. The N-terminus of Thr1 deprotonates water, which attacks the carbonyl carbon of the covalently bound C-terminal intermediate.
Step 4. The oxyanion initiates an elimination that cleaves the peptide bond, the alcoholate of Thr1 deprotonates the N-terminus of Thr1
Chemical components: bimolecular nucleophilic addition, enzyme-substrate complex formation, intermediate terminated, overall product formed, native state of enzyme regenerated, enzyme-substrate complex cleavage, unimolecular elimination by the conjugate base, intermediate collapse, overall reactant used, intermediate formation, proton transfer
References: (PMID:11206054); (PMID:9087403); (PMID:7725097); (PMID:7725107); (PMID:8684489); (PMID:12614609); (PMID:9642094); (PMID:10500111); (PMID:15678420); (PMID:24111489)

Catalytic residues:
- Gly76 (Gly47 in PDB 1ryp chain I, CATH 3.60.20.10), main-N: electrostatic stabiliser
- Arg48 (Arg19 in PDB 1ryp chain I, CATH 3.60.20.10), main-C: activator
- Thr30 (Thr1 in PDB 1ryp chain I, CATH 3.60.20.10), N-term: proton acceptor, proton donor
- Lys62 (Lys33 in PDB 1ryp chain I, CATH 3.60.20.10): activator, electrostatic stabiliser
- Thr30 (Thr1 in PDB 1ryp chain I, CATH 3.60.20.10): covalently attached, hydrogen bond acceptor, hydrogen bond donor, nucleofuge, nucleophile, proton acceptor, proton donor
- Asp46 (Asp17 in PDB 1ryp chain I, CATH 3.60.20.10): activator, steric locator
- Ser158 (Ser129 in PDB 1ryp chain I, CATH 3.60.20.10): activator, electrostatic stabiliser
- Asp195 (Asp166 in PDB 1ryp chain I, CATH 3.60.20.10): activator, steric locator
- Ser198 (Ser169 in PDB 1ryp chain I, CATH 3.60.20.10): activator, electrostatic stabiliser

The enzyme is proteasome endopeptidase complex (EC 3.4.25.1), M-CSA entry 177. Reference protein: PUP1 (P25043) of Saccharomyces cerevisiae (strain ATCC 204508 / S288c) (Baker's yeast).
The 26S proteasome is the central enzyme of non-lysosomal protein degradation. It is involved in the removal of misfolded or incorrectly assembled proteins, and also in the degradation of short lived regulatory proteins including transcription factors and the cyclins of cell-cycle control. The catalytic core of the complex is formed by the 20S proteasome, which has the form of a barrel-shaped particle composed of four stacked seven-membered rings. In yeast and higher eukaryotes, the rings are made up of 14 different but related subunits, the overall complex containing two subunits of each type. These can be classified into two families, alpha-type and beta-type. The beta type subunits form the inner two rings of the complex and at least three of them (beta-1, beta-2 and beta-5) are catalytically active. The cleavage specificities of these sites are determined largely by their S1 pockets and the three major specificities of the proteasome - peptidylglutamil-hydrolysing, trypsin-like, and chymotrypsin-like - have been assigned respectively to beta-1, beta-2 and beta-5. The proteasome from archaea such as Thermoplasma acidophilum is simpler, consisting of 14 copies each of only two different subunits, alpha and beta. The archaeal enzyme has only a single, chymotrypsin-like activity although it has been shown to hydrolyse almost any peptide bond in denatured substrates. In all cases the beta subunits are synthesised as inactive precursors which undergo autocatalytic cleavage to expose the catalytically active N-terminal residue.
